RHEA:68228: glycine(in) + Na(+)(in) = glycine(out) + Na(+)(out)

Left side:
- glycine [glycine zwitterion] (inside): CHEBI:57305; formula C2H5NO2, charge 0; SMILES [NH3+]CC(=O)[O-]
- Na(+) [sodium(1+)] (inside): CHEBI:29101; formula Na, charge 1; SMILES [Na+]
Right side:
- glycine [glycine zwitterion] (outside): CHEBI:57305; formula C2H5NO2, charge 0; SMILES [NH3+]CC(=O)[O-]
- Na(+) [sodium(1+)] (outside): CHEBI:29101; formula Na, charge 1; SMILES [Na+]
Reaction SMILES (left to right): [NH3+]CC(=O)[O-].[Na+]>>[NH3+]CC(=O)[O-].[Na+]
Status: approved, transport across a membrane, chemically balanced.
Gene Ontology function: GO:0015375 glycine:sodium symporter activity
Cross-references: Reactome R-HSA-352108.3; Reactome R-HSA-375473.3

Enzymes curated in Swiss-Prot (26 proteins, 11 organisms):
- Homo sapiens (Human): SLC6A19, Sodium-dependent neutral amino acid transporter B(0)AT1 (Q695T7; experimental; PMID:15286787); SLC38A4, Sodium-coupled neutral amino acid transporter 4 (Q969I6; physiological direction right-to-left; experimental; PMID:11342143, PMID:33928121); SLC38A2, Sodium-coupled neutral amino acid symporter 2 (Q96QD8; physiological direction right-to-left; by similarity); SLC6A17, Sodium-dependent neutral amino acid transporter SLC6A17 (Q9H1V8; by similarity); SLC38A1, Sodium-coupled neutral amino acid symporter 1 (Q9H2H9; physiological direction right-to-left; by similarity)
- Methanococcus maripaludis (strain DSM 14266 / JCM 13030 / NBRC 101832 / S2 / LL): agcS, Sodium/alanine symporter AgcS (Q6LX42; physiological direction right-to-left; experimental; PMID:30659158)
- Pseudoalteromonas haloplanktis (Alteromonas haloplanktis): dagA, Na(+)-linked D-alanine glycine permease (P30144; physiological direction right-to-left; experimental; PMID:1447975)
- Rattus norvegicus (Rat): Slc6a17, Sodium-dependent neutral amino acid transporter SLC6A17 (P31662; curator inference; PMID:18768736, PMID:19147495); Slc6a19, Sodium-dependent neutral amino acid transporter B(0)AT1 (Q2A865; by similarity); Slc38a4, Sodium-coupled neutral amino acid transporter 4 (Q9EQ25; physiological direction right-to-left; experimental; PMID:11118514); Slc38a2, Sodium-coupled neutral amino acid symporter 2 (Q9JHE5; physiological direction right-to-left; experimental; PMID:10747860, PMID:10859363); Slc38a1, Sodium-coupled neutral amino acid symporter 1 (Q9JM15; physiological direction right-to-left; experimental; PMID:11692272, PMID:12684517)
- Bos taurus (Bovine): SLC38A2, Sodium-coupled neutral amino acid symporter 2 (A2VE31; physiological direction right-to-left; by similarity); SLC6A17, Sodium-dependent neutral amino acid transporter SLC6A17 (Q28001; by similarity)
- Danio rerio (Zebrafish) (Brachydanio rerio): slc38a2, Sodium-coupled neutral amino acid symporter 2 (Q5SPB1; physiological direction right-to-left; by similarity)
- Gallus gallus (Chicken): SLC38A2, Sodium-coupled neutral amino acid symporter 2 (Q5F468; physiological direction right-to-left; by similarity)
- Mus musculus (Mouse): Slc6a17, Sodium-dependent neutral amino acid transporter SLC6A17 (Q8BJI1; by similarity); Slc38a2, Sodium-coupled neutral amino acid symporter 2 (Q8CFE6; physiological direction right-to-left; by similarity); Slc38a1, Sodium-coupled neutral amino acid symporter 1 (Q8K2P7; physiological direction right-to-left; by similarity); Slc38a4, Sodium-coupled neutral amino acid transporter 4 (Q8R1S9; physiological direction right-to-left; by similarity); Slc6a19, Sodium-dependent neutral amino acid transporter B(0)AT1 (Q9D687; by similarity)
- Pan paniscus (Pygmy chimpanzee) (Bonobo): SLC38A2, Sodium-coupled neutral amino acid symporter 2 (A1YG32; physiological direction right-to-left; by similarity)
- Pongo abelii (Sumatran orangutan) (Pongo pygmaeus abelii): SLC38A1, Sodium-coupled neutral amino acid symporter 1 (Q5R443; physiological direction right-to-left; by similarity); SLC6A19, Sodium-dependent neutral amino acid transporter B(0)AT1 (Q5R6J1; by similarity); SLC38A4, Sodium-coupled neutral amino acid transporter 4 (Q5RE87; physiological direction right-to-left; by similarity)
- Xenopus tropicalis (Western clawed frog) (Silurana tropicalis): slc38a2, Sodium-coupled neutral amino acid symporter 2 (Q5XH90; physiological direction right-to-left; by similarity)

Literature: PMID:12684517, PMID:15286787
